Organism: Clostridium botulinum (strain Hall / ATCC 3502 / NCTC 13319 / Type A)

Member: D-alanine--D-alanine ligase, gene ddl (CBO0452), UniProt A5HYZ6, EC 6.3.2.4
  2 D-alanine + ATP = D-alanyl-D-alanine + ADP + phosphate + H(+) [RHEA:11224]
  Cofactors: Mg(2+), Mn(2+)
  Location: Cytoplasm
  Function: Cell wall formation.
  Evidence for the pathway: by sequence model
Member: UDP-N-acetylenolpyruvoylglucosamine reductase, gene murB (CBO3378), UniProt A5I7A3, EC 1.3.1.98
  UDP-N-acetyl-alpha-D-muramate + NADP(+) = UDP-N-acetyl-3-O-(1-carboxyvinyl)-alpha-D-glucosamine + NADPH + H(+) [RHEA:12248]
  Cofactors: FAD
  Location: Cytoplasm
  Evidence for the pathway: by sequence model
Member: UDP-N-acetylmuramate--L-alanine ligase, gene murC (CBO3548), UniProt A5I7S3, EC 6.3.2.8
  UDP-N-acetyl-alpha-D-muramate + L-alanine + ATP = UDP-N-acetyl-alpha-D-muramoyl-L-alanine + ADP + phosphate + H(+) [RHEA:23372]
  Location: Cytoplasm
  Function: Cell wall formation.
  Evidence for the pathway: by sequence model
Member: UDP-N-acetylmuramoylalanine--D-glutamate ligase, gene murD (CBO3516), UniProt A5I7P2, EC 6.3.2.9
  UDP-N-acetyl-alpha-D-muramoyl-L-alanine + D-glutamate + ATP = UDP-N-acetyl-alpha-D-muramoyl-L-alanyl-D-glutamate + ADP + phosphate + H(+) [RHEA:16429]
  Location: Cytoplasm
  Evidence for the pathway: by sequence model
Member: UDP-N-acetylmuramoyl-L-alanyl-D-glutamate--2,6-diaminopimelate ligase, gene murE (CBO1457), UniProt A5I1T6, EC 6.3.2.13
  UDP-N-acetyl-alpha-D-muramoyl-L-alanyl-D-glutamate + meso-2,6-diaminopimelate + ATP = UDP-N-acetyl-alpha-D-muramoyl-L-alanyl-gamma-D-glutamyl-meso-2,6-diaminopimelate + ADP + phosphate + H(+) [RHEA:23676]
  Cofactors: Mg(2+)
  Location: Cytoplasm
  Function: Catalyzes the addition of meso-diaminopimelic acid to the nucleotide precursor UDP-N-acetylmuramoyl-L-alanyl-D-glutamate (UMAG) in the biosynthesis of bacterial cell-wall peptidoglycan.
  Evidence for the pathway: by sequence model
Member: UDP-N-acetylglucosamine--N-acetylmuramyl-(pentapeptide) pyrophosphoryl-undecaprenol N-acetylglucosamine transferase, gene murG (CBO2761), UniProt A5I5J5, EC 2.4.1.227
  di-trans,octa-cis-undecaprenyl diphospho-N-acetyl-alpha-D-muramoyl-L-alanyl-D-glutamyl-meso-2,6-diaminopimeloyl-D-alanyl-D-alanine + UDP-N-acetyl-alpha-D-glucosamine = di-trans,octa-cis-undecaprenyl diphospho-[N-acetyl-alpha-D-glucosaminyl-(1->4)]-N-acetyl-alpha-D-muramoyl-L-alanyl-D-glutamyl-meso-2,6-diaminopimeloyl-D-alanyl-D-alanine + UDP + H(+) [RHEA:31227]
  Location: Cell membrane; Peripheral membrane protein; Cytoplasmic side
  Function: Cell wall formation. Catalyzes the transfer of a GlcNAc subunit on undecaprenyl-pyrophosphoryl-MurNAc-pentapeptide (lipid intermediate I) to form undecaprenyl-pyrophosphoryl-MurNAc-(pentapeptide)GlcNAc (lipid intermediate II).
  Evidence for the pathway: by sequence model
Member: Glutamate racemase, gene murI (CBO3562), UniProt A5I7T7, EC 5.1.1.3
  L-glutamate = D-glutamate [RHEA:12813]
  Evidence for the pathway: by sequence model
Member: Penicillin-binding protein 1A, gene pbpA (CBO3083), UniProt A5I6G4, EC 2.4.99.28, 3.4.16.4
  [GlcNAc-(1->4)-Mur2Ac(oyl-L-Ala-gamma-D-Glu-L-Lys-D-Ala-D-Ala)](n)-di-trans,octa-cis-undecaprenyl diphosphate + beta-D-GlcNAc-(1->4)-Mur2Ac(oyl-L-Ala-gamma-D-Glu-L-Lys-D-Ala-D-Ala)-di-trans,octa-cis-undecaprenyl diphosphate = [GlcNAc-(1->4)-Mur2Ac(oyl-L-Ala-gamma-D-Glu-L-Lys-D-Ala-D-Ala)](n+1)-di-trans,octa-cis-undecaprenyl diphosphate + di-trans,octa-cis-undecaprenyl diphosphate + H(+) [RHEA:23708]
  Preferential cleavage: (Ac)2-L-Lys-D-Ala-|-D-Ala. Also transpeptidation of peptidyl-alanyl moieties that are N-acyl substituents of D-alanine.
  Location: Cell membrane; Single-pass type II membrane protein

Pathway: peptidoglycan biosynthesis (cell wall biogenesis) in Clostridium botulinum (strain Hall / ATCC 3502 / NCTC 13319 / Type A).
